# glmS regulon

Organism: Clostridium tetani E88
Source: RegPrecise 3
Regulator type: RNA regulatory element
Size: 1 genes in 1 operons
Method: comparative genomics reconstruction; positions are relative to the first gene's start codon

Regulated operons:
Operon glmS
  Element: AAAATATAATAAAGC... at -296 (score 95.7)
  glmS (CTC02543): Glucosamine--fructose-6-phosphate aminotransferase [isomerizing] (EC 2.6.1.16)

Biological process: Amino sugar metabolism
Effector: Glucosamine-6-phosphate
Regulator family: RF00234
Regulog: glmS - Clostridiaceae
